Category: Familial pulmonary arterial hypertension
Organism: Homo sapiens
Source: DisGeNet, disease

Members (8):
1. ACVRL1, BMPR2, CAV1, EIF2AK4, ENG, KCNK3, SMAD9, TBX4